NAD+ Precursors and Antioxidants for the Treatment of Amyotrophic Lateral Sclerosis
NAD+ Precursors and Antioxidants for the Treatment of Amyotrophic Lateral Sclerosis. Elena Obrador, et al. Biomedicines. 2021 Aug;9(8):1000. PMC8394119, F1

The association of NAD+ boosters and antioxidants may interfere in the pathophysiology of ALS and be beneficial for the protection of motor neurons. Reactive oxygen and nitrogen species (ROS and RNS) can be generated by reactive glial cells, endothelial capillary cells, and the motor neurons. Recurring stress could generate a vicious cycle of accumulated damages until reaching a limit of no return that leads to the inevitable death of MNs: (a) cellular interactions that condition mitochondrial damage associated with the activation of cell death; (b) in the molecular interactions displayed, nicotinamide riboside is used as an example of NAD+ promoter, and pterostilbene as an antioxidant molecule capable of inducing SIRT1 and Nrf2 activation. Furthermore, NAD+ kinase converts NAD+ into NADP+, and the pentose phosphate pathway generates NADPH, essential for the reduction of GSSG to GSH catalyzed by the glutathione reductase in the presence of flavin adenine dinucleotide []. On the other hand, the membrane-bound NADPH oxidases catalyze the production of O2.− by transferring one electron from NADPH to O2 []. Both are opposite effects that should be taken into account in the design of a well-balanced therapy. eNOS, endothelial nitric oxide synthase; iNOS, inducible nitric oxide synthase; SIRT, sirtuin; SOD, superoxide dismutase; CAT, catalase; GPX, glutathione peroxidase; O2.−, superoxide anion; ONOO−, peroxynitrite; NO2−; nitrite; H2O2, hydrogen peroxide; .OH, hydroxyl radicals; ROOH, peroxides; GSH, glutathione; GSSG, glutathione disulfide; mtDNA, mitochondrial DNA; ER, endoplasmic reticulum; Nrf2, nuclear factor erythroid 2-related factor 2; pPGC1α, phosphorylated peroxisome proliferator-activated receptor gamma coactivator 1-α; NR, nicotinamide riboside; PT, pterostilbene.

Possible Homo sapiens genes, matched automatically to the figure's text: SIRT1, IFNG, SOD1, CAT, SIRT3, SOD2
